Heme O biosynthesis in Picrophilus torridus (strain ATCC 700027 / DSM 9790 / JCM 10055 / NBRC 100828 / KAW 2/3)

Class: Porphyrin-containing compound metabolism

Sub-pathway: heme O from protoheme
Step 1 of 1: Protoheme IX farnesyltransferase 1, gene ctaB1 (PTO0720), UniProt Q6L147, EC 2.5.1.141
  heme b + (2E,6E)-farnesyl diphosphate + H2O = Fe(II)-heme o + diphosphate [RHEA:28070]
  Location: Cell membrane; Multi-pass membrane protein
  Function: Converts heme B (protoheme IX) to heme O by substitution of the vinyl group on carbon 2 of heme B porphyrin ring with a hydroxyethyl farnesyl side group.
  Evidence for the pathway: by sequence model
Step 1 of 1: Protoheme IX farnesyltransferase 2, gene ctaB2 (PTO1307), UniProt Q6KZG0, EC 2.5.1.141
  heme b + (2E,6E)-farnesyl diphosphate + H2O = Fe(II)-heme o + diphosphate [RHEA:28070]
  Location: Cell membrane; Multi-pass membrane protein
  Evidence for the pathway: by sequence model
